Gpr6, G protein-coupled receptor 6 (Macaca mulatta)
===================================================

Lipid-related gene in the LIPID MAPS Proteome Database (LMP012792). Gene ID 83683. UniProt P51651.

Alternate names: G-protein coupled receptor 6; sphingosine 1-phosphate receptor GPR6; putative G protein-coupled receptor (CNL3);
Map Location: chromosome:20
Summary: may mediate later differentiation events within the superficial cortical layers during cerebral cortical development [RGD, Feb 2006]
GO function: sphingosine-1-phosphate receptor activity (IEA)
GO process: G-protein coupled receptor signaling pathway (TAS); positive regulation of cytosolic calcium ion concentration (IEA)
GO component: integral component of membrane (IEA); plasma membrane (IEA)
Domains: G protein-coupled receptor 3/6/12 orphan; G protein-coupled receptor 6; G protein-coupled receptor, rhodopsin-like; GPCR, rhodopsin-like, 7TM